AR-EGR1 complex
Homo sapiens, CORUM

The interaction between EGR1 and the androgen receptor (AR) was strongest in cells treated with the androgen receptor agonist DHT (5alpha-dihydrotestosterone).

Functions: nucleus; response to testosterone; positive regulation of DNA-templated transcription; cellular response to steroid hormone stimulus
Disease: EGR1 expression enhances androgen-induced prostate-specific antigen (PSA) mRNA expression. A raised PSA level in blood can be a sign of prostate cancer.
Drugs: Using luciferase reporter gene experiments in DU145 cells, it was shown that (the non-FDA approved drug) dihydrotestosterone (DHT) increases the activity of the AR-EGR1 complex (PMID: 12890669).
Cell line: DU145 cells; LNCaP cells
Purification: coimmunoprecipitation; chromatin immunoprecipitation assay
Reference: PMID 12890669

Subunits (2):
- AR (androgen receptor): Androgen receptor
- EGR1 (early growth response 1): Early growth response protein 1
